Pathway: dTTP biosynthesis
Organism: Bacteroides fragilis (strain ATCC 25285 / DSM 2151 / CCUG 4856 / JCM 11019 / LMG 10263 / NCTC 9343 / Onslow / VPI 2553 / EN-2)

Class: Pyrimidine metabolism

Member: Thymidylate synthase, gene thyA (BF3523), UniProt Q5L9L6, EC 2.1.1.45
  dUMP + (6R)-5,10-methylene-5,6,7,8-tetrahydrofolate = 7,8-dihydrofolate + dTMP [RHEA:12104]
  Location: Cytoplasm
  Evidence for the pathway: by sequence model
